Regulator: Nucleosome_H3.1 variant
Type: complex
Organism: Homo sapiens
Identifier: SIGNOR-C324
Members: H2AC4, H2BC11, H4C1, H3C1, Histone H2A

Targets:
- Nucleosome_H3.1 variant (complex) up-regulates Chromatine_condensation (phenotype) (indirect). PMID 21812398
- Nucleosome_H3.1 variant (complex) down-regulates Transcritpional_activation (phenotype) (indirect). PMID 15623580